Reaction: NADH + H+ + 2,6-Dimethyl-1,4-benzoquinone <-> NAD+ + 2,6-Dimethylhydroquinone (SABIO-RK)

Mycobacterium tuberculosis: NAD(P)H dehydrogenase (quinone) (EC 1.6.5.2), lpdA (P9WHH7). Source: Characterization of a new member of the flavoprotein disulfide reductase family of enzymes from Mycobacterium tuberculosis (PMID 15456792).
  - NADH + 2,6-Dimethyl-1,4-benzoquinone + H+ => NAD+ + 2,6-Dimethylhydroquinone; cofactor FAD; rate law Ping Pong; recombinant; pH 7.5, 25 °C; Km(NADH) 3.6e-05 ± 2e-06 M, kcat 2.8 ± 0.1 s^-1, Km(2,6-Dimethyl-1,4-benzoquinone) 1.1e-05 ± 1e-06 M, kcat/Km(NADH) 7.7e+04 ± 6000 M^-1 s^-1, kcat/Km(2,6-Dimethyl-1,4-benzoquinone) 2.5e+05 ± 2e+04 M^-1 s^-1
  - H+ + 2,6-Dimethyl-1,4-benzoquinone + NADH => 2,6-Dimethylhydroquinone + NAD+; inhibited by NADP+; cofactor FAD; rate law Competitive inhibition; recombinant; pH 7.5, 25 °C; Km(NADH) 3.6e-05 ± 2e-06 M, Ki(NADP+) 6e-09 ± 2e-09 M, kcat 2.8 ± 0.1 s^-1
  - NADH + H+ + 2,6-Dimethyl-1,4-benzoquinone => NAD+ + 2,6-Dimethylhydroquinone; inhibited by ADPribose 2'-phosphate; cofactor FAD; rate law Competitive inhibition; recombinant; pH 7.5, 25 °C; kcat 2.8 ± 0.1 s^-1, Ki(ADPribose 2'-phosphate) 8e-07 ± 5e-08 M, Km(NADH) 3.6e-05 ± 2e-06 M